# VIP and PACAP receptors
Class: G protein-coupled receptor

Members:
- PAC1 receptor: ADCYAP1R1 (ADCYAP receptor type I)
- VPAC1 receptor: VIPR1 (vasoactive intestinal peptide receptor 1)
- VPAC2 receptor: VIPR2 (vasoactive intestinal peptide receptor 2)